3,5-di-tert-butylchalcone 4'-carboxylic acid
Mus musculus, Comparative Toxicogenomics Database, MeSH C054189

3,5-di-tert-butylchalcone 4'-carboxylic acid results in increased expression of mRNA:
- Rarg (PMID 7934625)

Effects on cell and tissue processes:
- 3,5-di-tert-butylchalcone 4'-carboxylic acid inhibits the reaction [Tetradecanoylphorbol Acetate results in increased ornithine catabolic process, by decarboxylation], in Fibroblasts, Cell Line (PMID 2884032)
- 3,5-di-tert-butylchalcone 4'-carboxylic acid results in decreased positive regulation of cell population proliferation, in Melanocytes, Cell Line, Tumor (PMID 2884032)
- 3,5-di-tert-butylchalcone 4'-carboxylic acid results in increased positive regulation of epithelial cell differentiation, in Embryo, Mammalian, Testis, Epithelial Cells, Cell Line, Tumor (PMID 2884032)
